iECD_1391: Cofactor and Prosthetic Group Biosynthesis (part 2 of 2)
Organism: Escherichia coli BL21(DE3)
226 reactions and 178 genes.

- L-Glutamate + 2-Oxo-3-hydroxy-4-phosphobutanoate ⇌ 2-Oxoglutarate + O-Phospho-4-hydroxy-L-threonine in the cytosol. O-Phospho-4-hydroxy-L-threonine:2-oxoglutarate aminotransferase (EC 2.6.1.52), encoded by serC [ECD_00911]. Rhea 16576, 16575; KEGG R05085; MetaNetX MNXR102169.
- 2-Oxoglutarate + H+ + Isochorismate → 2-succinyl-5-enolpyruvyl-6-hydroxy-3-cyclohexene-1-carboxylate + CO2 in the cytosol. 2-succinyl-5-enolpyruvyl-6-hydroxy-3-cyclohexene-1-carboxylate synthase (EC 2.2.1.9), encoded by menD [ECD_02191]. Rhea 25593, 25596; KEGG R08165; MetaNetX MNXR104329.
- 2-succinyl-5-enolpyruvyl-6-hydroxy-3-cyclohexene-1-carboxylate → 2-Succinyl-6-hydroxy-2,4-cyclohexadiene-1-carboxylate + Pyruvate in the cytosol. 2-succinyl-6-hydroxy-2,4-cyclohexadiene 1-carboxylate synthase (EC 4.2.99.20), encoded by yfbB [ECD_02190]. Rhea 25598, 25600; KEGG R08166; MetaNetX MNXR111742.
- 2-Succinyl-6-hydroxy-2,4-cyclohexadiene-1-carboxylate → H2O + O-Succinylbenzoate in the cytosol. O-succinylbenzoate-CoA synthase (EC 4.2.1.113), encoded by menC [ECD_02188]. Rhea 10196, 10199; KEGG R04031; MetaNetX MNXR108605.
- ATP + Coenzyme A + O-Succinylbenzoate → AMP + Diphosphate + O-Succinylbenzoyl-CoA in the cytosol. O-succinylbenzoate-CoA ligase (EC 6.2.1.26), encoded by menE [ECD_02187]. Rhea 17012, 17011; KEGG R04030; MetaNetX MNXR104612.
- H+ + O-Succinylbenzoyl-CoA → 1,4-dihydroxy-2-napthoyl-CoA + H2O in the cytosol. 1,4-dihydroxy-2-napthoyl-CoA synthase, encoded by menB [ECD_02189]. MetaNetX MNXR97412.
- 1,4-dihydroxy-2-napthoyl-CoA + H2O → Coenzyme A + 1,4-Dihydroxy-2-naphthoate + H+ in the cytosol. 1,4-dihydroxy-2-napthoyl-CoA thioesterase, encoded by ybgC [ECD_00696]. MetaNetX MNXR97413.
- O-Succinylbenzoyl-CoA → Coenzyme A + 1,4-Dihydroxy-2-naphthoate in the cytosol. Naphthoate synthase (EC 4.1.3.36), encoded by menB [ECD_02189]. Rhea 15526, 15528; KEGG R04150; MetaNetX MNXR102012.
- H2O + O-Phospho-4-hydroxy-L-threonine → 4-Hydroxy-L-threonine + Phosphate in the cytosol. 4-Hydroxy-L-threonine synthase (EC 4.2.3.1), encoded by thrC [ECD_00004]. Rhea 30659, 30662; KEGG R05086; MetaNetX MNXR95024.
- 4-Hydroxy-L-threonine + ATP → ADP + H+ + O-Phospho-4-hydroxy-L-threonine in the cytosol. 4-Hydroxy-L-threonine kinase (EC 2.7.1), encoded by thrB [ECD_00003]. Rhea 28788, 28790; MetaNetX MNXR95023.
- 5-amino-1-(5-phospho-D-ribosyl)imidazole + H2O + Nicotinamide adenine dinucleotide → 4-Amino-2-methyl-5-phosphomethylpyrimidine + 2 Formate + 3 H+ + Nicotinamide adenine dinucleotide - reduced in the cytosol. 4-amino-2-methyl-5-phosphomethylpyrimidine synthetase, encoded by thiC [ECD_03871]. MetaNetX MNXR142626.
- 4-Amino-2-methyl-5-phosphomethylpyrimidine + ATP → 2-Methyl-4-amino-5-hydroxymethylpyrimidine diphosphate + ADP in the cytosol. Phosphomethylpyrimidine kinase (EC 2.7.4.7), encoded by thiD [ECD_02031]. MetaNetX MNXR143305.
- 2-Methyl-4-amino-5-hydroxymethylpyrimidine diphosphate + H2O → 4-Amino-2-methyl-5-phosphomethylpyrimidine + H+ + Phosphate in the cytosol. 2-Methyl-4-amino-5-hydroxymethylpyrimidine diphosphatase, encoded by cof [ECD_00398] or ymfB [ECD_01132]. MetaNetX MNXR142616.
- L-Aspartate + H+ → Beta-Alanine + CO2 in the cytosol. Aspartate 1-decarboxylase (EC 4.1.1.15, 4.1.1.11), encoded by panD [ECD_00130]. Rhea 19500, 19499; KEGG R00489; MetaNetX MNXR96077.
- Beta-Alanine + ATP + (R)-Pantoate → AMP + H+ + (R)-Pantothenate + Diphosphate in the cytosol. Pantothenate synthase (EC 6.3.2.1), encoded by panC [ECD_00132]. Rhea 10914, 10913; KEGG R02473; MetaNetX MNXR102345.
- ATP + (R)-Pantothenate → D-4'-Phosphopantothenate + ADP + H+ in the cytosol. Pantothenate kinase (EC 2.7.1.33), encoded by coaA [ECD_03855]. Rhea 16376, 16375; KEGG R03018; MetaNetX MNXR103050.
- D-4'-Phosphopantothenate + CTP + L-Cysteine → N-((R)-4-Phosphopantothenoyl)-L-cysteine + CMP + H+ + Diphosphate in the cytosol. Phosphopantothenate-cysteine ligase (EC 6.3.2.5), encoded by dfp [ECD_03496]. Rhea 19399, 19400; KEGG R04231; MetaNetX MNXR103119.
- N-((R)-4-Phosphopantothenoyl)-L-cysteine + H+ → CO2 + Pantetheine 4'-phosphate in the cytosol. Phosphopantothenoylcysteine decarboxylase (EC 4.1.1.36), encoded by dfp [ECD_03496]. Rhea 16793, 16796; KEGG R03269; MetaNetX MNXR103098.
- ATP + H+ + Pantetheine 4'-phosphate → Dephospho-CoA + Diphosphate in the cytosol. Pantetheine-phosphate adenylyltransferase (EC 2.7.7.3), encoded by coaD [ECD_03491]. Rhea 19803, 19802; KEGG R03035; MetaNetX MNXR95892.
- ATP + Dephospho-CoA → ADP + Coenzyme A + H+ in the cytosol. Dephospho-CoA kinase (EC 2.7.1.24), encoded by coaE [ECD_00103]. Rhea 18248, 18245; KEGG R00130; MetaNetX MNXR97762.
- ATP + Dephospho-CoA → 2'-(5''-triphosphoribosyl)-3'-dephospho-CoA + Adenine in the cytosol. Triphosphoribosyl-dephospho-CoA synthase (EC 2.4.2.52), encoded by citG [ECD_00581]. Rhea 15119, 15117; KEGG R09675; MetaNetX MNXR104920.
- L-Aspartate + Ubiquinone-8 → H+ + Iminoaspartate + Ubiquinol-8 in the cytosol. L-aspartate oxidase, encoded by nadB [ECD_02468]. Rhea 28685, 28686; MetaNetX MNXR96091.
- Dihydroxyacetone phosphate + Iminoaspartate → 2 H2O + Phosphate + Quinolinate in the cytosol. Quinolinate synthase (EC 2.5.1.72), encoded by nadA [ECD_00703]. Rhea 25889, 25891; KEGG R04292; MetaNetX MNXR103400.
- 2 H+ + 5-Phospho-alpha-D-ribose 1-diphosphate + Quinolinate → CO2 + Nicotinate D-ribonucleotide + Diphosphate in the cytosol. Nicotinate-nucleotide diphosphorylase (carboxylating) (EC 2.4.2.19), encoded by nadC [ECD_00108]. Rhea 12735, 12733; KEGG R03348; MetaNetX MNXR101980.
- 5,6-Dimethylbenzimidazole + Nicotinate D-ribonucleotide → N1-(5-Phospho-alpha-D-ribosyl)-5,6-dimethylbenzimidazole + H+ + Nicotinate in the cytosol. Nicotinate-nucleotide dimethylbenzimidazole phosphoribosyltransferase (EC 2.4.2.21), encoded by cobT [ECD_01900]. Rhea 11196, 11197; KEGG R04148; MetaNetX MNXR101979.
- N1-(5-Phospho-alpha-D-ribosyl)-5,6-dimethylbenzimidazole + H2O → Phosphate + N1-(alpha-D-ribosyl)-5,6-dimethylbenzimidazole in the cytosol. Alpha-ribazole 5-phosphate phosphatase (EC 3.1.3.73), encoded by phpB [ECD_00607]. Rhea 24457, 24456; KEGG R04594; MetaNetX MNXR104116.
- Adenosine-GDP-cobinamide + N1-(alpha-D-ribosyl)-5,6-dimethylbenzimidazole → Adenosylcobalamin + GMP + H+ in the cytosol. Adenosylcobalamin 5'-phosphate synthase (EC 2.7.8.26), encoded by cobS [ECD_01901]. KEGG R05223; MetaNetX MNXR95469.
- ATP + Cob(I)alamin + H+ ⇌ Adenosylcobalamin + Inorganic triphosphate in the cytosol. Cob(I)alamin adenosyltransferase (EC 2.5.1.17), encoded by btuR [ECD_01246]. KEGG R01492; MetaNetX MNXR96476.
- ATP + Cobinamide + H+ ⇌ Adenosyl cobinamide + Inorganic triphosphate in the cytosol. Cobinamide adenyltransferase (EC 2.5.1.17), encoded by btuR [ECD_01246]. MetaNetX MNXR96465.
- Adenosyl cobinamide + ATP → Adenosyl cobinamide phosphate + ADP + H+ in the cytosol. Adenosyl cobinamide kinase (EC 2.7.1.156), encoded by cobU [ECD_01902]. KEGG R05221; MetaNetX MNXR95465.
- Adenosyl cobinamide phosphate + GTP + H+ → Adenosine-GDP-cobinamide + Diphosphate in the cytosol. Adenosyl cobinamide phosphate guanyltransferase (EC 2.7.7.62), encoded by cobU [ECD_01902]. Rhea 22712, 22715; KEGG R05222; MetaNetX MNXR95216.
- N1-(5-Phospho-alpha-D-ribosyl)-5,6-dimethylbenzimidazole + Adenosine-GDP-cobinamide → Adenosylcobalamin-phosphate + GMP + H+ in the cytosol. Adenosylcobalamin phosphate synthase, encoded by cobS [ECD_01901]. MetaNetX MNXR95468.
- Adenosylcobalamin-phosphate [cytosol] + H2O [periplasm] → Adenosylcobalamin [cytosol] + Phosphate [periplasm]. Adenosylcobalamin phosphate phosphatase, encoded by phpB [ECD_00607]. MetaNetX MNXR95467.
- ATP + H2O + Nicotinate + 5-Phospho-alpha-D-ribose 1-diphosphate → ADP + Nicotinate D-ribonucleotide + Phosphate + Diphosphate in the cytosol. Nicotinic acid mononucleotide pyrophosphorylase (EC 6.3.4.21), encoded by pncB [ECD_00935]. Rhea 36164, 36163; KEGG R01724; MetaNetX MNXR101909.
- L-Aspartate + Menaquinone 8 → H+ + Iminoaspartate + Menaquinol 8 in the cytosol. L-aspartate oxidase, encoded by nadB [ECD_02468]. Rhea 29192, 29193; MetaNetX MNXR96092.
- L-Aspartate + Fumarate → H+ + Iminoaspartate + Succinate in the cytosol. L-aspartate oxidase (EC 1.5.99), encoded by nadB [ECD_02468]. Rhea 30043, 30045; MetaNetX MNXR96093.
- L-Aspartate + O2 → Hydrogen peroxide + H+ + Iminoaspartate in the cytosol. L-aspartate oxidase (EC 1.4.3.16), encoded by nadB [ECD_02468]. Rhea 25879, 25878; KEGG R00481; MetaNetX MNXR96094.
- Chorismate → 4-Hydroxybenzoate + Pyruvate in the cytosol. Chorismate pyruvate lyase (EC 4.1.3.40), encoded by ubiC [ECD_03911]. Rhea 16508, 16505; KEGG R01302; MetaNetX MNXR96711.
- GTP + H2O → Cyclic pyranopterin monophosphate + Diphosphate in the cytosol. Cyclic pyranopterin monophosphate synthase (EC 4.1.99.18), encoded by moaA [ECD_00748] and moaC [ECD_00750]. MetaNetX MNXR142714.
- D-Ribulose 5-phosphate → 3,4-dihydroxy-2-butanone 4-phosphate + Formate + H+ in the cytosol. 3,4-Dihydroxy-2-butanone-4-phosphate synthase (EC 4.1.99.12), encoded by ribB [ECD_02913]. KEGG R07281; MetaNetX MNXR97178.
- 4-(1-D-Ribitylamino)-5-aminouracil + 3,4-dihydroxy-2-butanone 4-phosphate → 6,7-Dimethyl-8-(1-D-ribityl)lumazine + 2 H2O + Phosphate in the cytosol. Riboflavin synthase (EC 2.5.1.9, 2.5.1.78), encoded by ribC [ECD_01633]. KEGG R04457; MetaNetX MNXR97501.
- 2 6,7-Dimethyl-8-(1-D-ribityl)lumazine → 4-(1-D-Ribitylamino)-5-aminouracil + Riboflavin in the cytosol. Riboflavin synthase (EC 2.5.1.9), encoded by ribH [ECD_00363]. Rhea 20773, 20774; KEGG R00066; MetaNetX MNXR103430.
- H+ + Nicotinamide adenine dinucleotide phosphate - reduced + Riboflavin → Nicotinamide adenine dinucleotide phosphate + Reduced riboflavin in the cytosol. Flavin reductase (EC 1.5.1.41, 1.5.1.30), encoded by fre [ECD_03735] or (cysI [ECD_02608] and cysJ [ECD_02609]). Rhea 19378, 19379; KEGG R05707; MetaNetX MNXR99601.
- H+ + Nicotinamide adenine dinucleotide - reduced + Riboflavin → Nicotinamide adenine dinucleotide + Reduced riboflavin in the cytosol. Flavin reductase (NAD) (EC 1.5.1.41, 1.5.1.36), encoded by fre [ECD_03735]. Rhea 31458, 31457; KEGG R09750; MetaNetX MNXR99602.
- ATP + Riboflavin → ADP + FMN + H+ in the cytosol. Riboflavin kinase (EC 2.7.1.26), encoded by ribF [ECD_00029]. Rhea 14360, 14359; KEGG R00549; MetaNetX MNXR103429.
- ATP + FMN + H+ → Flavin adenine dinucleotide oxidized + Diphosphate in the cytosol. FMN adenylyltransferase (EC 2.7.7.2), encoded by ribF [ECD_00029]. Rhea 17239, 17240; KEGG R00161; MetaNetX MNXR95501.
- FMN + H+ + Nicotinamide adenine dinucleotide - reduced → Reduced FMN + Nicotinamide adenine dinucleotide in the cytosol. FMN reductase (EC 1.5.1.41, 1.5.1.42, 1.5.1.36, 1.5.1.39, 1.5.1.-), encoded by ssuE [ECD_00941] or fre [ECD_03735]. Rhea 21620, 21622; KEGG R05705; MetaNetX MNXR99607.
- FMN + H+ + Nicotinamide adenine dinucleotide phosphate - reduced → Reduced FMN + Nicotinamide adenine dinucleotide phosphate in the cytosol. FMN reductase (EC 1.5.1.38, 1.5.1.39, 1.5.1.-), encoded by fre [ECD_03735] or ssuE [ECD_00941] or (cysI [ECD_02608] and cysJ [ECD_02609]). Rhea 21625, 50759; KEGG R05706; MetaNetX MNXR99597.
- 2,3-dihydroxybenzoylserine + H2O → 2,3-Dihydroxybenzoate + L-Serine in the cytosol. 2,3-dihydroxybenzoylserine hydrolase, no gene assigned. MetaNetX MNXR97370.
- 2,3-Dihydro-2,3-dihydroxybenzoate + Nicotinamide adenine dinucleotide ⇌ 2,3-Dihydroxybenzoate + H+ + Nicotinamide adenine dinucleotide - reduced in the cytosol. 2,3-dihydro-2,3-dihydroxybenzoate dehydrogenase (EC 1.3.1.28), encoded by entA [ECD_00563]. Rhea 23826, 23827; KEGG R01505; MetaNetX MNXR97368.
- 2,3-Dihydroxybenzoate + ATP + H+ → (2,3-Dihydroxybenzoyl)adenylate + Diphosphate in the cytosol. 2,3-dihydroxybenzoate adenylate synthase (EC 2.7.7.58), encoded by entE [ECD_00561]. Rhea 20231, 20229; KEGG R01504; MetaNetX MNXR97369.
- 3 (2,3-Dihydroxybenzoyl)adenylate + 3 L-seryl-AMP → 6 AMP + Enterochelin + 9 H+ in the cytosol. Enterochelin synthase, encoded by entD [ECD_00549]. Rhea 28566, 28569; MetaNetX MNXR97933.
- ATP + H+ + L-Serine ⇌ Diphosphate + L-seryl-AMP in the cytosol. (L-seryl)adenylate synthase, encoded by entF [ECD_00553]. Rhea 28571, 28573; MetaNetX MNXR104332.
- Flavin adenine dinucleotide oxidized + H+ + Nicotinamide adenine dinucleotide - reduced → Flavin adenine dinucleotide reduced + Nicotinamide adenine dinucleotide in the cytosol. FAD reductase (EC 1.5.1.37, 1.5.1.36, 1.5.1.45), encoded by fre [ECD_03735]. Rhea 30150, 30149; KEGG R09748; MetaNetX MNXR99215.
- Flavin adenine dinucleotide oxidized + H+ + Nicotinamide adenine dinucleotide phosphate - reduced → Flavin adenine dinucleotide reduced + Nicotinamide adenine dinucleotide phosphate in the cytosol. FAD reductase (EC 1.5.1.45, 1.5.1.30), encoded by cysI [ECD_02608] and cysJ [ECD_02609]. Rhea 30154, 30151; KEGG R09520; MetaNetX MNXR99216.
- ATP + 1-deoxy-D-xylulose → ADP + 1-deoxy-D-xylulose 5-phosphate + H+ in the cytosol. 1-Deoxy-D-xylulose kinase (EC 2.7.1), encoded by xylB [ECD_03416]. Rhea 27991, 27990; MetaNetX MNXR97832.
- D-Erythrose 4-phosphate + H2O + Nicotinamide adenine dinucleotide ⇌ 4-Phospho-D-erythronate + 2 H+ + Nicotinamide adenine dinucleotide - reduced in the cytosol. Erythrose 4-phosphate dehydrogenase (EC 1.2.1.72), encoded by epd [ECD_02758] or gapA [ECD_01748]. Rhea 12058, 12057; KEGG R01825; MetaNetX MNXR97842.
- 4-Phospho-D-erythronate + Nicotinamide adenine dinucleotide ⇌ H+ + Nicotinamide adenine dinucleotide - reduced + 2-Oxo-3-hydroxy-4-phosphobutanoate in the cytosol. Erythronate 4-phosphate (4per) dehydrogenase (EC 1.1.1.290), encoded by pdxB [ECD_02245]. Rhea 18831, 18830; KEGG R04210; MetaNetX MNXR102495.
- ATP + GDP → AMP + H+ + Guanosine 3',5'-bis(diphosphate) in the cytosol. GDP diphosphokinase (EC 2.7.6.5), encoded by relA [ECD_02629] or spoT [ECD_03507]. Rhea 28098, 28101; MetaNetX MNXR100088.
- H2O + Guanosine 3',5'-bis(diphosphate) → GDP + Diphosphate in the cytosol. Guanosine-3',5'-bis(diphosphate) 3'-diphosphatase (EC 3.1.7.2), encoded by spoT [ECD_03507]. Rhea 14254, 14255; KEGG R00336; MetaNetX MNXR103109.
- Reduced glutathione + H2O → Cys Gly + L-Glutamate in the periplasm. Glutathione hydralase (periplasmic) (EC 3.4.19.13), encoded by ggt [ECD_03296]. Rhea 28809, 28808; KEGG R00494; MetaNetX MNXR100136.
- GTP + H2O → 2-Amino-4-hydroxy-6-(erythro-1,2,3-trihydroxypropyl)dihydropteridine triphosphate + Formate + H+ in the cytosol. GTP cyclohydrolase I (EC 3.5.4.16), encoded by folE [ECD_02082]. Rhea 17476, 17473; KEGG R00424; MetaNetX MNXR100453.
- 2-Amino-4-hydroxy-6-(erythro-1,2,3-trihydroxypropyl)dihydropteridine triphosphate + H2O → Acetaldehyde + 6-carboxy-5,6,7,8-tetrahydropterin + H+ + Inorganic triphosphate in the cytosol. 6-carboxy-5,6,7,8-tetrahydropterin synthase (EC 4.1.2.50), encoded by ygcM [ECD_02610]. Rhea 27969, 27968; KEGG R09959; MetaNetX MNXR95095.
- 6-carboxy-5,6,7,8-tetrahydropterin + H+ → 7-deaza-7-carboxyguanine + Ammonium in the cytosol. 7-deaza-7-carboxyguanine synthase (EC 4.3.99.3), no gene assigned. Rhea 27974, 27976; KEGG R10002; MetaNetX MNXR96522.
- ATP + 7-deaza-7-carboxyguanine + Ammonium → ADP + H2O + H+ + Phosphate + 7-cyano-7-carbaguanine in the cytosol. 7-cyano-7-carbaguanine synthase (EC 6.3.4.20), encoded by ybaX [ECD_00396]. Rhea 27985, 27984; KEGG R09978; MetaNetX MNXR96492.
- 3 H+ + 2 Nicotinamide adenine dinucleotide phosphate - reduced + 7-cyano-7-carbaguanine → 2 Nicotinamide adenine dinucleotide phosphate + 7-aminomethyl-7-deazaguanine in the cytosol. 7-cyano-7-deazaguanine reductase (EC 1.7.1.13), encoded by yqcD [ECD_02639]. Rhea 13410, 13411; KEGG R07605; MetaNetX MNXR96521.
- 2-Amino-4-hydroxy-6-(erythro-1,2,3-trihydroxypropyl)dihydropteridine triphosphate ⇌ Dihydromonapterin-triphosphate in the cytosol. Dihydroneopterin triphosphate 2'-epimerase (EC 5.1.99.), encoded by folX [ECD_02228]. MetaNetX MNXR142300.
- 2-Amino-4-hydroxy-6-(erythro-1,2,3-trihydroxypropyl)dihydropteridine triphosphate + H2O → Dihydroneopterin monophosphate + H+ + Diphosphate in the cytosol. Dihydroneopterin triphosphate pyrophosphatase (EC 3.6.1.67), encoded by mutT [ECD_00100] or ntpA [ECD_01836]. Rhea 25302, 25305; KEGG R04638; MetaNetX MNXR97680.
- Dihydroneopterin monophosphate + H2O → Dihydroneopterin + Phosphate in the cytosol. Dihydroneopterin monophosphate dephosphorylase (EC 3.6.1.-), no gene assigned. Rhea 25308, 25309; KEGG R04621; MetaNetX MNXR126238.
- Dihydroneopterin ⇌ 6-hydroxymethyl dihydropterin + Glycolaldehyde in the cytosol. Dihydroneopterin aldolase reversible (EC 4.1.2.25), encoded by ygiG [ECD_02928]. Rhea 10541, 10540; KEGG R03504; MetaNetX MNXR125603.
- 6-hydroxymethyl dihydropterin + ATP → 6-hydroxymethyl-dihydropterin pyrophosphate + AMP + H+ in the cytosol. 6-hydroxymethyl-dihydropterin pyrophosphokinase (EC 2.7.6.3), encoded by folK [ECD_00141]. Rhea 11413, 11412; KEGG R03503; MetaNetX MNXR100694.
- Dihydroneopterin ⇌ Dihydromonapterin in the cytosol. Dihydroneopterin epimerase, encoded by ygiG [ECD_02928]. MetaNetX MNXR138236.
- Dihydromonapterin + H+ + Nicotinamide adenine dinucleotide phosphate - reduced → Nicotinamide adenine dinucleotide phosphate + Tetrahydromonapterin in the cytosol. Dihydromonapterin reductase, encoded by ydgB [ECD_01575]. MetaNetX MNXR97405.
- GTP + 3 H2O → 2,5-Diamino-6-(ribosylamino)-4-(3H)-pyrimidinone 5'-phosphate + Formate + 2 H+ + Diphosphate in the cytosol. GTP cyclohydrolase II (25drapp) (EC 3.5.4.25), encoded by ribA [ECD_01254]. Rhea 23707, 23705; KEGG R00425; MetaNetX MNXR100455.
- 2,5-Diamino-6-(ribosylamino)-4-(3H)-pyrimidinone 5'-phosphate + H2O + H+ → 5-Amino-6-(5'-phosphoribosylamino)uracil + Ammonium in the cytosol. Diaminohydroxyphosphoribosylaminopryrimidine deaminase (25drapp) (EC 3.5.4.26), encoded by ribD [ECD_00362]. Rhea 21871, 21869; KEGG R03459; MetaNetX MNXR97435.
- 5-Amino-6-(5'-phosphoribosylamino)uracil + H+ + Nicotinamide adenine dinucleotide phosphate - reduced → 5-Amino-6-(5'-phosphoribitylamino)uracil + Nicotinamide adenine dinucleotide phosphate in the cytosol. 5-amino-6-(5-phosphoribosylamino)uracil reductase (EC 1.1.1.193), encoded by ribD [ECD_00362]. Rhea 17848, 17846; KEGG R03458; MetaNetX MNXR95898.
- 5-Amino-6-(5'-phosphoribitylamino)uracil + H2O → 4-(1-D-Ribitylamino)-5-aminouracil + Phosphate in the cytosol. Pyrimidine phosphatase (EC 3.1.3.104, 3.1.3.-), no gene assigned. Rhea 25197, 25200; KEGG R07280; MetaNetX MNXR96145.
- ATP + GTP → AMP + Guanosine 3'-diphosphate 5'-triphosphate + H+ in the cytosol. GTP diphosphokinase (EC 2.7.6.5), encoded by relA [ECD_02629]. Rhea 22091, 22089; KEGG R00429; MetaNetX MNXR100457.
- Guanosine 3'-diphosphate 5'-triphosphate + H2O → GTP + Diphosphate in the cytosol. Guanosine 3'-diphosphate 5'-triphosphate 3'-diphosphatase (EC 3.1.7.2), encoded by spoT [ECD_03507]. Rhea 33058, 33057; MetaNetX MNXR100094.
- Guanosine 3'-diphosphate 5'-triphosphate + H2O → H+ + Phosphate + Guanosine 3',5'-bis(diphosphate) in the cytosol. Guanosine-5'-triphosphate,3'-diphosphate diphosphatase (EC 3.6.1.40, 3.6.1.11), encoded by gppA [ECD_03657]. Rhea 13074, 13073; KEGG R03409; MetaNetX MNXR100099.
- 4-Methyl-5-(2-hydroxyethyl)-thiazole + ATP → 4-Methyl-5-(2-phosphoethyl)-thiazole + ADP + H+ in the cytosol. Hydroxyethylthiazole kinase (EC 2.7.1.50), encoded by thiM [ECD_02032]. Rhea 24213, 24215; KEGG R04448; MetaNetX MNXR100611.
- Chorismate ⇌ Isochorismate in the cytosol. Isochorismate synthase (EC 5.4.4.2), encoded by menF [ECD_02192]. Rhea 18986, 18985; KEGG R01717; MetaNetX MNXR100784.
- H2O + Isochorismate → 2,3-Dihydro-2,3-dihydroxybenzoate + Pyruvate in the cytosol. Isochorismatase (EC 3.3.2.1), encoded by entB [ECD_00562]. Rhea 11112, 11115; KEGG R03037; MetaNetX MNXR100785.
- Chorismate → Isochorismate in the cytosol. Isochorismate synthase (EC 5.4.4.2), encoded by entC [ECD_00560]. Rhea 18986, 18985; KEGG R01717; MetaNetX MNXR100784.
- 4-Amino-5-hydroxymethyl-2-methylpyrimidine + ATP → 4-Amino-2-methyl-5-phosphomethylpyrimidine + ADP + H+ in the cytosol. Hydroxymethylpyrimidine kinase (ATP) (EC 2.7.1.49), encoded by thiD [ECD_02031] or pdxK [ECD_02318]. MetaNetX MNXR143164.
- ATP + Lipoate → Lipoyl-AMP + Diphosphate in the cytosol. Lipoate-ATP adenylate transferase (EC 6.3.1.20, 2.7.7.63), encoded by lplA [ECD_04262]. Rhea 12914, 12915; KEGG R07770; MetaNetX MNXR101081.
- Lipoyl-AMP → AMP + Lipoate (protein bound) in the cytosol. Lipoyl-adenylate protein ligase, encoded by lplA [ECD_04262]. MetaNetX MNXR101080.
- H+ + Octanoyl-ACP (n-C8:0ACP) → Acyl carrier protein + Octanoate (protein bound) in the cytosol. Lipoyl(octanoyl) transferase, encoded by lipB [ECD_00599]. MetaNetX MNXR101089.
- S-Adenosyl-L-methionine + Malonyl CoA → S-Adenosyl-L-homocysteine + Malonyl-CoA methyl ester in the cytosol. Malonyl-CoA methyltransferase, encoded by bioC [ECD_00744]. Rhea 34900, 34899; MetaNetX MNXR101337.
- H+ + Malonyl-[acyl-carrier protein] + Malonyl-CoA methyl ester → CO2 + Coenzyme A + 3-Oxo-glutaryl-[acyl-carrier protein] methyl ester in the cytosol. 3-Oxo-glutaryl-[ACP] methyl ester synthase, encoded by fabH [ECD_01087]. MetaNetX MNXR102161.
- H+ + Nicotinamide adenine dinucleotide phosphate - reduced + 3-Oxo-glutaryl-[acyl-carrier protein] methyl ester → 3-Hydroxyglutaryl-[acyl-carrier protein] methyl ester + Nicotinamide adenine dinucleotide phosphate in the cytosol. 3-Oxo-glutaryl-[ACP] methyl ester reductase, encoded by fabG [ECD_01089]. MetaNetX MNXR102160.
- 3-Hydroxyglutaryl-[acyl-carrier protein] methyl ester → Enoylglutaryl-[acyl-carrier protein] methyl ester + H2O in the cytosol. 3-Oxo-glutaryl-[ACP] methyl ester dehydratase (EC 4.2.1.59), encoded by fabZ [ECD_00178]. KEGG R10117; MetaNetX MNXR102159.
- Enoylglutaryl-[acyl-carrier protein] methyl ester + H+ + Nicotinamide adenine dinucleotide phosphate - reduced → Glutaryl-[acyl-carrier protein] methyl ester + Nicotinamide adenine dinucleotide phosphate in the cytosol. Enoylglutaryl-[ACP] methyl ester reductase (EC 1.3.1.10), encoded by fabI [ECD_01265]. KEGG R10118; MetaNetX MNXR97906.
- Glutaryl-[acyl-carrier protein] methyl ester + H+ + Malonyl-[acyl-carrier protein] → Acyl carrier protein + CO2 + 3-Oxo-pimeloyl-[acyl-carrier protein] methyl ester in the cytosol. 3-Oxo-pimeloyl-[ACP] methyl ester synthase, encoded by fabB [ECD_02248]. MetaNetX MNXR102208.
- H+ + Nicotinamide adenine dinucleotide phosphate - reduced + 3-Oxo-pimeloyl-[acyl-carrier protein] methyl ester → 3-Hydroxypimeloyl-[acyl-carrier protein] methyl ester + Nicotinamide adenine dinucleotide phosphate in the cytosol. 3-Oxo-pimeloyl-[ACP] methyl ester reductase, encoded by fabG [ECD_01089]. MetaNetX MNXR102207.
- 3-Hydroxypimeloyl-[acyl-carrier protein] methyl ester → Enoylpimeloyl-[acyl-carrier protein] methyl ester + H2O in the cytosol. 3-Oxo-pimeloyl-[ACP] methyl ester dehydratase (EC 4.2.1.59), encoded by fabZ [ECD_00178]. KEGG R10121; MetaNetX MNXR102206.
- Enoylpimeloyl-[acyl-carrier protein] methyl ester + H+ + Nicotinamide adenine dinucleotide phosphate - reduced → Nicotinamide adenine dinucleotide phosphate + Pimeloyl-[acyl-carrier protein] methyl ester in the cytosol. Enoylpimeloyl-[ACP] methyl ester reductase (EC 1.3.1.10), encoded by fabI [ECD_01265]. KEGG R10122; MetaNetX MNXR97945.
- H2O + Pimeloyl-[acyl-carrier protein] methyl ester → Methanol + Pimeloyl-[acyl-carrier protein] in the cytosol. Pimeloyl-[ACP] methyl ester esterase (EC 3.1.1.85), encoded by bioH [ECD_03264]. KEGG R09725; MetaNetX MNXR103041.
- 3-Methyl-2-oxobutanoate + H2O + 5,10-Methylenetetrahydrofolate → 2-Dehydropantoate + 5,6,7,8-Tetrahydrofolate in the cytosol. 3-methyl-2-oxobutanoate hydroxymethyltransferase (EC 2.1.2.11), encoded by panB [ECD_00133]. Rhea 11824, 11827; KEGG R01226; MetaNetX MNXR101702.
- 2-Dehydropantoate + H+ + Nicotinamide adenine dinucleotide phosphate - reduced → Nicotinamide adenine dinucleotide phosphate + (R)-Pantoate in the cytosol. 2-dehydropantoate 2-reductase (EC 1.1.1.169), encoded by apbA [ECD_00373] or ilvC [ECD_03652]. Rhea 16233, 16234; KEGG R02472; MetaNetX MNXR97779.
- H2O + Nicotinamide adenine dinucleotide → AMP + 2 H+ + NMN in the cytosol. NAD diphosphatase (EC 3.6.1.22, 3.6.1.9), encoded by nudC [ECD_03873] or ligA [ECD_02311]. Rhea 11802, 11800; KEGG R00103; MetaNetX MNXR101861.
- ATP + H+ + NMN → Nicotinamide adenine dinucleotide + Diphosphate in the cytosol. Nicotinamide-nucleotide adenylyltransferase (EC 2.7.7.18, 2.7.7.1), encoded by nadR [ECD_04266] or nadD [ECD_00608]. Rhea 21361, 21362; KEGG R00137; MetaNetX MNXR95841.
- H2O + NMN → Ammonium + Nicotinate D-ribonucleotide in the cytosol. Nicotinamide-nucleotide amidase (EC 3.5.1.42), no gene assigned. Rhea 12402, 12400; KEGG R02322; MetaNetX MNXR101969.
- H2O + NMN → H+ + Nicotinamide + Alpha-D-Ribose 5-phosphate in the cytosol. NMN nucleosidase (EC 3.2.2.14), no gene assigned. MetaNetX MNXR101971.
- H2O + Nicotinamide → Nicotinate + Ammonium in the cytosol. Nicotinamidase (EC 3.5.1.19), encoded by pncA [ECD_01737]. Rhea 14545, 14547; KEGG R01268; MetaNetX MNXR101977.
- ATP + Nicotinamide adenine dinucleotide → ADP + H+ + Nicotinamide adenine dinucleotide phosphate in the cytosol. NAD kinase (EC 2.7.1.23), encoded by ppnK [ECD_02503]. Rhea 18631, 18632; KEGG R00104; MetaNetX MNXR101882.
- H2O + Nicotinamide adenine dinucleotide → ADPribose + H+ + Nicotinamide in the cytosol. NAD nucleosidase (EC 3.5.1.-, 3.2.2.5, 3.2.2.6), no gene assigned. Rhea 16304, 16302; KEGG R00102; MetaNetX MNXR101888.
- H2O + Nicotinamide adenine dinucleotide phosphate → Nicotinamide adenine dinucleotide + Phosphate in the cytosol. NADP phosphatase (EC 3.1.3.2, 3.1.3.-, 3.1.3.1), no gene assigned. Rhea 28050, 28052; KEGG R00118; MetaNetX MNXR101798.
- ATP + Deamino-NAD+ + Ammonium → AMP + H+ + Nicotinamide adenine dinucleotide + Diphosphate in the cytosol. NAD synthase (nh3) (EC 6.3.5.1, 6.3.1.5), encoded by nadE [ECD_01709]. Rhea 21188, 21190; KEGG R00189; MetaNetX MNXR101897.
- ATP + H+ + Octanoate (n-C8:0) → AMP + Octanoate (protein bound) + Diphosphate in the cytosol. Octanoate non-lipoylated apo domain ligase, encoded by lplA [ECD_04262]. MetaNetX MNXR102155.
- ATP + Thiamin → ADP + H+ + Thiamin monophosphate in the cytosol. Thiamine kinase (EC 2.7.1.89), encoded by ycfN [ECD_01102]. MetaNetX MNXR138875.
- S-Adenosyl-L-methionine + Nicotinamide adenine dinucleotide phosphate - reduced + L-Tyrosine → P-Cresol + 5'-Deoxyadenosine + Dehydroglycine + H+ + L-Methionine + Nicotinamide adenine dinucleotide phosphate in the cytosol. Tyrosine lyase (EC 4.1.99.19), encoded by thiG [ECD_03867]. Rhea 26361, 26363; MetaNetX MNXR104993.
- ATP + N Ribosylnicotinamide → ADP + H+ + NMN in the cytosol. Ribosylnicotinamide kinase (EC 2.7.1.22), encoded by nadR [ECD_04266]. Rhea 14018, 14017; KEGG R02324; MetaNetX MNXR104069.
- D-biotin d-sulfoxide + H+ + Nicotinamide adenine dinucleotide phosphate - reduced → Biotin + H2O + Nicotinamide adenine dinucleotide phosphate in the cytosol. Biotin sulfoxide reductase (EC 1.-.-.-), encoded by bisC [ECD_03401]. Rhea 30538, 30537; KEGG R10127; MetaNetX MNXR96326.
- D-biotin d-sulfoxide + H+ + Nicotinamide adenine dinucleotide - reduced → Biotin + H2O + Nicotinamide adenine dinucleotide in the cytosol. Biotin sulfoxide reductase, encoded by bisC [ECD_03401]. Rhea 30534, 30532; MetaNetX MNXR96325.
- H2O + NMN → Phosphate + N Ribosylnicotinamide in the extracellular space. Nmn hydrolysis (EC 3.1.3.5, 3.1.3.-), encoded by ygcM [ECD_02610]. Rhea 30816, 30818; KEGG R02323; MetaNetX MNXR101970.